Reaction: D-glucose + beta-cellopentaose = beta-D-cellohexaose + H2O
Mass and charge balanced.
Compounds:
- D-glucose (MNXM1364061; chebi:4167), C6H12O6, charge 0, SMILES OC[C@H]1OC(O)[C@H](O)[C@@H](O)[C@@H]1O
- beta-cellopentaose (MNXM736140; chebi:49536), C30H52O26, charge 0, SMILES OC[C@H]1O[C@@H](O[C@H]2[C@H](O)[C@@H](O)[C@H](O[C@H]3[C@H](O)[C@@H](O)[C@H](O[C@H]4[C@H](O)[C@@H](O)[C@H](O[C@H]5[C@H](O)[C@@H](O)[C@H](O)O[C@@H]5CO)O[C@@H]4CO)O[C@@H]3CO)O[C@@H]2CO)[C@H](O)[C@@H](O)[C@@H]1O
- beta-D-cellohexaose (MNXM736496; chebi:49533), C36H62O31, charge 0, SMILES OC[C@H]1O[C@@H](O[C@H]2[C@H](O)[C@@H](O)[C@H](O[C@H]3[C@H](O)[C@@H](O)[C@H](O[C@H]4[C@H](O)[C@@H](O)[C@H](O[C@H]5[C@H](O)[C@@H](O)[C@H](O[C@H]6[C@H](O)[C@@H](O)[C@H](O)O[C@@H]6CO)O[C@@H]5CO)O[C@@H]4CO)O[C@@H]3CO)O[C@@H]2CO)[C@H](O)[C@@H](O)[C@@H]1O
- H2O (WATER; mnx:WATER), H2O, charge 0, SMILES [H]O[H]

The same reaction in each source database:
- KEGG: Cellohexaose + H2O <=> Cellopentaose + D-Glucose
- SABIO-RK: H2O + Cellohexaose = D-Glucose + Cellopentaose
- ModelSEED: H2O + Cellohexaose = D-Glucose + Cellopentaose

Names: 1,4-beta-D-glucan glucohydrolase; 1,4-beta-D-Glucan glucohydrolase; R05142; beta-glucosidase; beta-mannosidase; glucan 1,3-beta-glucosidase; glucan 1,4-beta-glucosidase
EC numbers: 3.2.1.21 (beta-glucosidase); 3.2.1.25 (beta-mannosidase); 3.2.1.58 (glucan 1,3-beta-glucosidase); 3.2.1.74 (glucan 1,4-beta-glucosidase)
Source identifiers: KEGG R05142, SABIO-RK 4761, ModelSEED rxn03488
MetaNetX MNXR149147
